# Collagen type XI trimer variant 3
Organism: Homo sapiens
Complex Portal accession: CPX-1752
Also called: Type XI collagen variant 3
Assembly: Heterotrimer.

Form the fibrils of tendon, ligaments and bones, also present in skin. In bones the fibrils are mineralized with calcium hydroxyapatite. Located within heterotypic fibrils and might actually constitute the core of fibrils. May play an important role in fibrillogenesis by controlling lateral growth of collagen II fibrils.

Properties: Triple-helices consisting of about 1000 amino acids per chain forming a coiled coil structure. Each polypeptide forms a left-handed helix in which every third residue, glycine, comes into the center of the superhelix. Propeptides (telopeptides) at both ends of the molecular precursor undergo highly complex fibrillogenesis.

Gene Ontology: structural molecule activity (GO:0005198); extracellular matrix structural constituent (GO:0005201); collagen type XI trimer (GO:0005592); extracellular matrix (GO:0031012)

Components:
- COL5A2 (Collagen alpha-2(V) chain, UniProt P05997), 1 copy
- COL11A1 (Collagen alpha-1(XI) chain, UniProt P12107), 1 copy
- COL5A1 (Collagen alpha-1(V) chain, UniProt P20908), 1 copy

hu.MAP: huMAP3_07100.1
Evidence: biological system reconstruction evidence based on inference from background scientific knowledge used in manual assertion (ECO:0005547)
References: PMID 1916105, PMID 17876790